Fatty acid beta-oxidation in Acinetobacter baumannii (strain AB307-0294)

Class: Lipid metabolism

Member: 3-ketoacyl-CoA thiolase, gene fadA (ABBFA_003231), UniProt B7H1I1, EC 2.3.1.16
  an acyl-CoA + acetyl-CoA = a 3-oxoacyl-CoA + CoA [RHEA:21564]
  Location: Cytoplasm
  Evidence for the pathway: by sequence model
Member: Fatty acid oxidation complex subunit alpha, gene fadB (ABBFA_003230), UniProt B7H1I0, EC 4.2.1.17, 5.1.2.3, 5.3.3.8, 1.1.1.35
  a (3S)-3-hydroxyacyl-CoA + NAD(+) = a 3-oxoacyl-CoA + NADH + H(+) [RHEA:22432]
  a (3S)-3-hydroxyacyl-CoA = a (2E)-enoyl-CoA + H2O [RHEA:16105]
  a 4-saturated-(3S)-3-hydroxyacyl-CoA = a (3E)-enoyl-CoA + H2O [RHEA:20724]
  (3S)-3-hydroxybutanoyl-CoA = (3R)-3-hydroxybutanoyl-CoA [RHEA:21760]
  a (3Z)-enoyl-CoA = a 4-saturated (2E)-enoyl-CoA [RHEA:45900]
  a (3E)-enoyl-CoA = a 4-saturated (2E)-enoyl-CoA [RHEA:45228]
  Function: Involved in the aerobic and anaerobic degradation of long-chain fatty acids via beta-oxidation cycle. Catalyzes the formation of 3-oxoacyl-CoA from enoyl-CoA via L-3-hydroxyacyl-CoA. It can also use D-3-hydroxyacyl-CoA and cis-3-enoyl-CoA as substrate.
  Evidence for the pathway: by sequence model
